taste
Organism: Homo sapiens
Source: Almen2009, functional category of intercellular communication
Parent category: receptor

Members (23):
TAS2R1, TAS2R10, TAS2R13, TAS2R16, TAS2R19, TAS2R20, TAS2R3, TAS2R30, TAS2R31, TAS2R38, TAS2R39, TAS2R4, TAS2R40, TAS2R41, TAS2R42, TAS2R43, TAS2R46, TAS2R5, TAS2R50, TAS2R60, TAS2R7, TAS2R8, TAS2R9